Organism: Homo sapiens
Source: DIANA-TarBase

Experimentally supported targets (1144):
AAAS, AAGAB, AASDHPPT, ABCA3, ABCB1, ABCB8, ABCC1, ABCC10, ABCF1, ABCF2, ABHD17B, ABI2, ABL1, ABL2, ACLY, ACP1, ACP2, ACSL4, ACTB, ACTN4, ADCK2, ADCY6, ADIPOR1, ADISSP, ADORA2B,
ADRB1, ADSS2, AFAP1L1, AGO4, AGPAT1, AGPAT5, AKAP11, AKR1A1, AKT3, ALG3, ALG9, ANAPC13, ANKHD1-EIF4EBP3, ANKLE2, ANKRD1, ANKRD11, ANKRD12, ANKRD17, ANKRD36, ANKRD52, ANXA4, ANXA5, AP000721.4, AP1B1, AP2A1,
AP2B1, AP2M1, AP3D1, AP5B1, APBB2, APH1A, APLN, APLP2, APP, AQP1, ARAP1, ARCN1, ARFGAP2, ARHGAP10, ARHGDIA, ARHGEF12, ARHGEF15, ARHGEF18, ARID1A, ARID5B, ARL10, ARL2, ARL8B, ARMC1, ARMC5,
ARMCX1, ARMCX2, ARPP19, ARRDC4, ARSB, ASAP1, ASB1, ASGR1, ASH1L, ATG4C, ATG9A, ATIC, ATP13A2, ATP13A3, ATP2A2, ATP2B1, ATP2B4, ATP5F1C, ATP5MC3, ATP6AP1, ATP6V1C1, ATP9A, ATXN7L3, ATXN7L3B, AURKAIP1,
B3GNT2, B4GALT2, B4GALT5, B4GAT1, BACH1, BAZ1B, BAZ2A, BCAP29, BCL2, BCL2L12, BCL6B, BDKRB2, BECN1, BFAR, BHLHE40, BIN1, BIRC6, BLTP2, BMP4, BOLA3, BRAT1, BRD2, BRD3, BRD4, BRI3,
BRK1, BSDC1, BTG2, BZW2, C11orf58, C1orf174, C1QTNF5, CAAP1, CAB39, CACNA2D1, CACUL1, CALCRL, CALM1, CALR, CAPRIN1, CAST, CBX5, CCDC25, CCDC71, CCL2, CCNA2, CCNC, CCND1, CCND2, CCNE1,
CCNF, CCT3, CCT4, CD151, CD164, CD2AP, CD300A, CD320, CD46, CD93, CD99, CDC20, CDC42, CDC42BPA, CDC42SE2, CDC50A, CDC73, CDCA4, CDK6, CDR2L, CDV3, CEBPZOS, CELF1, CEMIP2, CFLAR,
CHAMP1, CHD4, CHD7, CHFR, CHMP3, CHST12, CHSY1, CIRBP, CIZ1, CKLF-CMTM1, CLASP1, CLCN3, CLDN12, CLDN5, CLEC1A, CLIP3, CLPX, CLSTN1, CLTC, CLU, CLUH, CMIP, CNBP, CNDP2, CNIH1,
CNKSR3, CNN3, CNOT1, COASY, COL18A1, COL4A1, COMT, COPA, COPG2, CPD, CPEB2, CREBBP, CREBRF, CRIM1, CRKL, CRYBG1, CSDE1, CTDSP2, CTNND1, CTSA, CTSD, CTTNBP2NL, CUL4B, CUL9, CXCL5,
CYB561A3, CYFIP1, CYP51A1, DAG1, DAPK1, DCAF12, DCBLD2, DCHS1, DCTD, DCTN1, DCUN1D1, DCUN1D5, DDB1, DDX24, DDX46, DDX5, DDX6, DEDD, DENND4B, DESI1, DHCR24, DHRS7, DHX15, DHX33, DHX38,
DICER1, DIPK1B, DLGAP4, DLST, DMXL2, DNAAF5, DNAAF9, DNAJA1, DNAJA3, DNAJB4, DNAJC24, DNM1, DNM1L, DNMBP, DOCK4, DOCK6, DPM1, DPM3, DSE, DST, DUSP1, DUSP2, DUSP6, DYNC1H1, DYRK1B,
DYSF, EBPL, ECHDC1, ECPAS, EDARADD, EEF1A1, EFEMP2, EGLN2, EIF2B2, EIF2S3, EIF4A2, EIF4G1, EIF4G2, EIF5A, EIF6, EIPR1, ELL2, ELMO2, EMC4, EMCN, ENG, ENSG00000138041, ENSG00000255103, ENTPD6, ENTR1,
ENTREP3, ESM1, ETV6, EXOC7, F2R, FADD, FADS2, FADS3, FAM124B, FAM174A, FAM219A, FAM43A, FARP1, FASN, FASTKD4, FBN2, FBXW5, FBXW7, FDFT1, FEM1A, FEM1B, FGD4, FGF2, FGFR1, FHL2,
FHL3, FIGN, FKBP11, FLNC, FLT1, FLVCR2, FMNL2, FMNL3, FN1, FNBP4, FNDC3A, FOSL2, FOXK1, FOXO1, FPGS, FRK, FRS2, FUCA2, FZD4, G3BP2, G6PD, GABARAPL1, GARS1, GBF1, GDE1,
GET4, GFM1, GFOD1, GFPT1, GGA2, GHITM, GIMAP4, GLCE, GLG1, GLIS2, GLYCTK, GNA12, GNA13, GNAI1, GNAI3, GNB1, GNL3, GOLGA7, GOLT1B, GOT2, GPAA1, GPATCH8, GPBP1L1, GRB2, GSN,
GTF3C5, GTPBP2, GTPBP4, H1-2, H2AC12, H2AC14, H2AC15, H2AC17, H2AC25, H2AC4, H2AJ, H2AX, H2BC3, H2BC4, H2BC5, H2BC8, H3C11, H3C12, H3C3, H6PD, HACL2, HAPSTR1, HARS1, HDAC2, HDHD2,
HEATR1, HECTD1, HES1, HEXB, HEXIM1, HGSNAT, HHIP, HINT1, HIPK1, HIPK2, HIRA, HIVEP2, HK1, HMGA1, HMGCS1, HNRNPD, HNRNPDL, HNRNPL, HNRNPUL2, HPS1, HPS3, HSD17B4, HSPA14, HSPA4, HSPA5,
HSPA9, HSPG2, HTRA1, HTT, HUWE1, HYCC2, HYOU1, ICMT, ICOSLG, ID3, IER3, IFNAR1, IFT70B, IFT74, IGF1R, IGFBP2, IGFBP4, IGFBP7, IGSF1, IKBKB, IL2RB, IL4R, ILK, ILRUN, INF2,
INTS5, IPO7, IPO8, IPO9, IRF2, IST1, ISYNA1, ITPR2, ITPRIPL2, JAG1, JAG2, JAM3, JKAMP, JMJD1C, JUN, KANK1, KANK2, KARS1, KATNAL1, KCNC4, KCNN4, KCTD12, KDELR2, KDM2A, KDM6A,
KDR, KDSR, KIAA1143, KIAA1549L, KIF13A, KIF1C, KIF21A, KIF2A, KIF5B, KIFAP3, KIRREL1, KLF5, KLF7, KLHDC3, KLHL6, KMT2D, KMT2E, KPNA1, KPNB1, KRT18, KTN1, LAMB1, LAPTM4B, LAPTM5, LARGE2,
LARP1, LARP4, LARP4B, LATS1, LATS2, LDAF1, LDOC1, LENG8, LHX6, LIFR, LIX1L, LMAN1, LMF2, LPGAT1, LPP, LRFN3, LRP10, LRP11, LRRC1, LRRC41, LRRC42, LRRC47, LRRC58, LRRC59, LRRK1,
LTBP1, LTBP3, LY6E, MACF1, MAFK, MAGED1, MAN1A1, MAP1S, MAP3K11, MAP4, MAP4K4, MAPK14, MAPK3, MAPK8, MAPKAPK2, MARCKS, MARVELD1, MAT2A, MBD6, MBNL2, MBOAT7, MCCC1, MCL1, MCM3, MCM7,
MCRIP1, MDH1, MESD, METTL4, METTL9, MEX3A, MFNG, MGAT4B, MGP, MIB1, MICAL1, MICALL1, MIDEAS, MIDN, MIF4GD, MINK1, MKI67, MME, MMP14, MNT, MOSPD2, MPLKIP, MRPL1, MRPL11, MRPS16,
MRPS2, MRTFB, MSL3, MT1E, MTCL2, MTDH, MTSS1, MVP, MYADM, MYCBP2, MYO10, MYO19, MYO1G, MYO5A, MYOF, N4BP1, NACA, NACC2, NAGA, NAPG, NARF, NAV1, NAV2, NBPF1, NBR1,
NCAPD2, NCLN, NCOA3, NCOR2, NDST1, NECTIN1, NECTIN3, NF1, NF2, NFE2L1, NFKB1, NFS1, NHLRC2, NHSL1, NICOL1, NID1, NIN, NLRP1, NNT, NOC2L, NOD1, NOL4L, NOTCH4, NPEPPS, NPRL3,
NR2C2, NR2F1, NRIP1, NSD1, NSD2, NSRP1, NT5E, NTSR1, NUAK1, NUCB1, NUCKS1, NUDCD1, NUDT8, NUFIP2, NUP188, NUP210, NUP98, ODC1, ORAI2, ORMDL3, OS9, OTUD4, P3H1, PABPC4, PABPN1,
PAFAH1B1, PAFAH1B2, PALM2AKAP2, PAM, PAQR7, PARP16, PCBP1, PCDH1, PCDHGB4, PCM1, PDCD4, PDE2A, PDE4DIP, PDGFC, PDIA4, PDIA5, PDIA6, PDLIM5, PDS5B, PEAK1, PEDS1-UBE2V1, PELP1, PGAP6, PGD, PHIP,
PHLDA1, PHLDA2, PHLDA3, PI4K2A, PI4K2B, PIEZO1, PIGB, PIK3CA, PINK1, PKM, PLAA, PLAUR, PLEC, PLEKHA1, PLEKHG1, PLEKHM2, PLK1, PLOD1, PLOD2, PLPP1, PLXNA1, PLXNA2, PLXNB2, PMS1, PNP,
PNPLA2, PNPLA6, POLR2B, POLR2D, POLR3K, POM121C, POMP, POMT2, PPIG, PPM1F, PPP1R13B, PPP1R18, PPP2CB, PPP2R1B, PPP2R5C, PPP2R5D, PPP4R1, PPP4R3A, PPP4R3B, PPP6C, PPP6R3, PPT1, PRAF2, PRKACA, PRKAR1A,
PRKAR2A, PRKD2, PRKRA, PROCR, PRPF6, PRPSAP1, PRR3, PRRC1, PRRC2B, PRRC2C, PRXL2A, PSAP, PSAT1, PSKH1, PSRC1, PTDSS1, PTPMT1, PTPN12, PTPN14, PTPN3, PTPRA, PTPRB, PTPRF, PUM2, PURA,
PXDN, PXN, QKI, QPCT, RAB10, RAB11FIP3, RAB14, RAB1A, RAB1B, RAB3D, RAB4B, RAB8A, RACGAP1, RAI1, RAI14, RAN, RANBP3, RAPGEF1, RARS1, RASA1, RASIP1, RASSF2, RAVER1, RBCK1, RBFOX2,
RBL1, RBM12, RBM15B, RBM23, RBM26, RBM39, RBMS2, RBSN, RC3H2, RDH11, RECK, REEP3, REEP4, REEP5, RELCH, REPIN1, RERE, RETSAT, REV3L, REXO2, RGS3, RHBDD1, RHOA, RIC8A, RIC8B,
RIN1, RIPK2, RNF138, RNF213, RNF216, RNF217, RNF38, RNH1, RNPEPL1, RNPS1, ROBO1, ROBO4, RORA, RPAP1, RPL35, RPL5, RPLP0, RPP25L, RPS19, RPS25, RPS6KA3, RPS6KA4, RRAGA, RRAS2, RRM1,
RRM2B, RRP12, RSF1, RTCB, RTF1, RTL8C, RTN4, RUBCN, RUVBL1, S1PR1, S1PR3, SACM1L, SACS, SAE1, SAR1A, SASH1, SBF1, SCAMP2, SCAP, SCARB1, SCARB2, SCRIB, SDF2L1, SDF4, SEC23A,
SEC24D, SEC31A, SEC61A1, SECISBP2L, SEL1L3, SEMA4C, SEPTIN2, SEPTIN9, SETX, SF3B1, SF3B3, SFT2D2, SGK1, SGPP2, SGSH, SGSM3, SH3D19, SH3TC1, SHISA5, SHROOM4, SIGMAR1, SKI, SLC11A2, SLC12A7, SLC15A4,
SLC16A3, SLC18A2, SLC19A1, SLC1A5, SLC20A1, SLC23A2, SLC25A11, SLC25A22, SLC25A3, SLC30A8, SLC35A4, SLC35C1, SLC38A5, SLC38A9, SLC39A1, SLC39A14, SLC61A1, SLC66A1, SLC6A5, SLC71A1, SLC75A1, SLC7A1, SLC7A5, SLC8B1, SLC9A1,
SLFN11, SLIT2, SLK, SMAD3, SMAD7, SMAP2, SMARCA4, SMC3, SMIM12, SMIM29, SMTN, SMURF2, SNCG, SNRK, SNRNP200, SNRPC, SNTB2, SNX13, SNX6, SNX8, SOBP, SOCS3, SOCS6, SON, SOX4,
SOX5, SP1, SPARC, SPART, SPATA2, SPATA20, SPATC1L, SPCS3, SPPL2B, SPRY4, SPRYD3, SPTBN1, SRCAP, SREBF2, SRGN, SRPRA, SRPX, SRRM2, SSR1, ST6GAL1, ST8SIA3, STARD13, STAT3, STEAP3, STING1,
STK11, STK38, STOML2, STT3A, SUCLG1, SUMO3, SURF4, SVIL, SVIP, SYDE1, SYMPK, SYNE3, TACC1, TACSTD2, TAOK2, TAPT1, TBC1D13, TBC1D2B, TBL1XR1, TBL3, TBP, TCF7L1, TCP1, TCTN1, TEDC1,
TERF2IP, TEX261, TFCP2, TFDP1, TFG, TFPI, TGIF2, TGS1, THAP11, THRA, TIGAR, TIMELESS, TIMP2, TIMP3, TIPE1, TJP1, TK2, TLE4, TLK1, TLN1, TM4SF1, TM9SF2, TMED10, TMED2, TMED5,
TMED9, TMEM106C, TMEM123, TMEM132A, TMEM167B, TMEM184B, TMEM185B, TMEM203, TMEM214, TMEM245, TMEM250, TMEM258, TMEM43, TMEM59, TMEM9B, TMTC3, TMTC4, TNFRSF10D, TNFRSF21, TNPO1, TNPO3, TNRC6A, TOGARAM2, TOMM5, TOMM6,
TOR4A, TP53I11, TPCN1, TPGS1, TPM3, TRABD, TRAM1, TRAP1, TRAPPC10, TRIB1, TRIM33, TRIM35, TRIM44, TRIM8, TRPV2, TRRAP, TSC22D2, TSLIG3A, TSLIG3B, TSPAN14, TSPAN18, TSPAN3, TTC3, TTK, TTLL12,
TUBA1A, TUSC2, TXLNA, TXN2, TXNDC5, TXNRD2, UBA6, UBE2QL1, UBE2T, UBE2Z, UBE3A, UBE3C, UBE4A, UBE4B, UBL3, UBLCP1, UBN1, UBN2, UBR3, UBR4, UBTD1, UNC13A, UNC13B, UNG, UPF1,
UQCRH, USO1, USP22, USP34, USP42, USP6NL, USP7, UTP20, UVSSA, UXS1, VAMP5, VAMP7, VARS1, VAT1, VCP, VDAC3, VEGFA, VKORC1, VPS13A, VPS13B, VPS51, VPS72, VTCN1, VTI1B, WASF2,
WDR18, WDR59, WDR6, WDR83OS, WDTC1, WEE1, WIPI2, WNT9A, WSB1, WTAP, XPO1, XPO4, XPO7, XRN1, XXbac-BPG32J3.20, YAP1, YEATS2, YKT6, YWHAE, YWHAG, ZBED5, ZC3H11A, ZC3H7B, ZCCHC2, ZCCHC3,
ZDHHC24, ZFHX3, ZFP36L2, ZFP91, ZFPL1, ZFYVE1, ZMAT3, ZMYND11, ZNF181, ZNF264, ZNF280C, ZNF281, ZNF518B, ZNF608, ZNF618, ZNRF3, ZSWIM6, ZW10, ZYX

microRNA: hsa-miR-16-5p
